MNXR143953: reaction in the MetaNetX namespace

Reaction: 2',3'-cGAMP + diphosphate = pppGp(2'-5')A
Mass and charge balanced.

The same reaction in each source database:
- MetaCyc RXN-15540: pppGp(2'-5')A => 2',3'-cyclic GMP-AMP + diphosphate
- ModelSEED rxn45277: pppGp(2'-5')A = PPi + H+ + Cyclic GMP-AMP
